Reaction: (3R)-hydroxytetradecanoyl-[ACP] + UDP-3-O-[(3R)-3-hydroxytetradecanoyl]-alpha-D-glucosamine = holo-[ACP] + UDP-2-N,3-O-bis[(3R)-3-hydroxytetradecanoyl]-alpha-D-glucosamine
Not balanced or not checked.
Compounds:
- (3R)-hydroxytetradecanoyl-[ACP] (MNXM1091256; rheaG:9646)
- UDP-3-O-[(3R)-3-hydroxytetradecanoyl]-alpha-D-glucosamine (MNXM1364403; chebi:71573), C29H50N3O18P2, charge -1, SMILES CCCCCCCCCCC[C@@H](O)CC(=O)O[C@@H]1[C@@H]([NH3+])[C@@H](OP(=O)([O-])OP(=O)([O-])OC[C@H]2O[C@@H](N3C=CC(=O)NC3=O)[C@H](O)[C@@H]2O)O[C@H](CO)[C@H]1O
- holo-[ACP] (MNXM1091285; rheaG:9685)
- UDP-2-N,3-O-bis[(3R)-3-hydroxytetradecanoyl]-alpha-D-glucosamine (MNXM722355; chebi:78847), C43H75N3O20P2, charge -2, SMILES CCCCCCCCCCC[C@@H](O)CC(=O)N[C@H]1[C@@H](OP(=O)([O-])OP(=O)([O-])OC[C@H]2O[C@@H](N3C=CC(=O)NC3=O)[C@H](O)[C@@H]2O)O[C@H](CO)[C@@H](O)[C@@H]1OC(=O)C[C@H](O)CCCCCCCCCCC

The same reaction in each source database:
- Rhea: UDP-3-O-[(3R)-3-hydroxytetradecanoyl]-alpha-D-glucosamine + (3R)-hydroxytetradecanoyl-[ACP] = UDP-2-N,3-O-bis[(3R)-3-hydroxytetradecanoyl]-alpha-D-glucosamine + holo-[ACP] + H(+)

Names: UDP-3-O-(3-hydroxymyristoyl)glucosamine N-acyltransferase
EC numbers: 2.3.1.191 (UDP-3-O-(3-hydroxymyristoyl)glucosamine N-acyltransferase)
Source identifiers: Rhea 17817
MetaNetX MNXR165907
